Organism: Burkholderia thailandensis (strain ATCC 700388 / DSM 13276 / CCUG 48851 / CIP 106301 / E264)

Member: tRNA (guanine-N(7)-)-methyltransferase, gene trmB (BTH_I1513), UniProt Q2SYE0, EC 2.1.1.33
  guanosine(46) in tRNA + S-adenosyl-L-methionine = N(7)-methylguanosine(46) in tRNA + S-adenosyl-L-homocysteine [RHEA:42708]
  Function: Catalyzes the formation of N(7)-methylguanine at position 46 (m7G46) in tRNA.
  Evidence for the pathway: by sequence model

Pathway: N(7)-methylguanine-tRNA biosynthesis (trna modification) in Burkholderia thailandensis (strain ATCC 700388 / DSM 13276 / CCUG 48851 / CIP 106301 / E264).
